Regulator: denosumab
Type: antibody
Organism: Homo sapiens
Identifier: DB06643

Targets:
1. denosumab (antibody) down-regulates the activity of TNFSF11 by binding. PMID 18685421